Organism: Homo sapiens
Source: miRTarBase
Content: experimentally tested microRNA to target interactions; genes are those of the organism named

Weak evidence from HITS-CLIP, PMID 19536157 (4):
RYBP SDAD1 SETD7 ZBTB37

Weak evidence from HITS-CLIP, PMID 23313552 (5):
- MKI67 (marker of proliferation Ki-67)
- PCGF5 (polycomb group ring finger 5)
- ITGB8 (integrin subunit beta 8)
- SLC43A3 (solute carrier family 43 member 3)
- AQP3 (aquaporin 3 (Gill blood group))

Weak evidence from HITS-CLIP, PMID 23706177 (1):
MTHFD1

Weak evidence from HITS-CLIP, PMID 23824327 (7):
CLDN16 CTCFL EBNA1BP2 KDM5A LYRM2 PLEKHG7 PRKG2

Weak evidence from HITS-CLIP, PMID 24906430 (1):
- SMIM15 (small integral membrane protein 15)

Weak evidence from HITS-CLIP, PMID 27418678 (3):
MYO18A, ZNF395, AKAP11

Weak evidence from PAR-CLIP, PMID 20371350 (31):
- ZWINT (ZW10 interacting kinetochore protein)
- BMI1 (BMI1 proto-oncogene, polycomb ring finger)
- KHSRP (KH-type splicing regulatory protein)
- SLC67A2 (solute carrier family 67 member 2)
- CCDC80 (coiled-coil domain containing 80)
- CBX3 (chromobox 3)
- ZNF724 (zinc finger protein 724)
- KIF3A (kinesin family member 3A)
- RAB8B (RAB8B, member RAS oncogene family)
- BACH1 (BTB domain and CNC homolog 1)
- CLDN12 (claudin 12)
- THRAP3 (thyroid hormone receptor associated protein 3)
- MPZL1 (myelin protein zero like 1)
- VDAC2 (voltage dependent anion channel 2)
- HSP90AA1 (heat shock protein 90 alpha family class A member 1)
- PRRC1 (proline rich coiled-coil 1)
- YAP1 (Yes1 associated transcriptional regulator)
- PLAGL2 (PLAG1 like zinc finger 2)
- ZBTB43 (zinc finger and BTB domain containing 43)
- KIAA1586 (KIAA1586)
- TNIP2 (TNFAIP3 interacting protein 2)
- BBS10 (Bardet-Biedl syndrome 10)
- NHS (NHS actin remodeling regulator)
- FOXK1 (forkhead box K1)
- MSANTD4 (Myb/SANT DNA binding domain containing 4 with coiled-coils)
- COMMD3-BMI1 (COMMD3-BMI1 readthrough)
- GRPEL2 (GrpE like 2, mitochondrial)
- MAP2K1 (mitogen-activated protein kinase kinase 1)
- TBC1D13 (TBC1 domain family member 13)
- LEPROT (leptin receptor overlapping transcript)
- RCC2 (regulator of chromosome condensation 2)

Weak evidence from PAR-CLIP, PMID 21572407 (51):
ABHD5 ACSM2B ANGPTL3 ATP5MC3 CHEK2 CRNKL1 DR1 ENPP5 ESYT1 FAM135A FAM53C FOXN2 G3BP1 GIMAP4 GPC4 GPR27 H2BC5 HMGN2 HOXA13 HPRT1 KATNAL1 KLF7 KLHL28 KLRC3 KPNA1
LIPA MAP2K4 METTL8 MKLN1 PARP15 PCMTD1 PDE12 PEX7 PRELID1 PTBP1 PTP4A1 RGPD4 RPL7L1 SH3BGRL SIK1 SIX4 SLC35D4 SLC5A3 SPC25 SPCS3 SYNCRIP UBE2D2 UBE2H WBP4 XIAP
XKR9

Weak evidence from PAR-CLIP, PMID 22012620 (16):
ARL13B, CCNB1, CSE1L, EFNA5, ETNK1, FRY, GDE1, HMBOX1, IKZF5, PAFAH1B2, PANX1, RAB32, RBM4B, SHISA9, SLC9A4, TMEM41B

Weak evidence from PAR-CLIP, PMID 22100165 (17):
ZNF207, ZDHHC21, NEK7, PTCHD1, ZNF562, SEM1, PRPS1L1, MRPS5, FEM1C, ZNRF2, NECTIN3, VLDLR, MCC, GTF2H5, TM6SF1, PLET1, SAMD8

Weak evidence from PAR-CLIP, PMID 22291592 (1):
ZBTB20

Weak evidence from PAR-CLIP, PMID 23446348 (16):
ACTN4, ANP32B, BRIX1, CYP20A1, DDIT4, GRM5, LRRC55, MTHFD2, NPM3, POLR1B, RSBN1, TM9SF3, TRA2B, YOD1, ZNF154, ZNF711

Weak evidence from PAR-CLIP, PMID 23592263 (20):
- IPMK (inositol polyphosphate multikinase)
- PEG10 (paternally expressed 10)
- KIF2C (kinesin family member 2C)
- AGO2 (argonaute RISC catalytic component 2)
- ALG9 (ALG9 alpha-1,2-mannosyltransferase)
- PHB2 (prohibitin 2)
- DDB1 (damage specific DNA binding protein 1)
- MTMR6 (myotubularin related protein 6)
- MDFIC (MyoD family inhibitor domain containing)
- GTPBP2 (GTP binding protein 2)
- XRCC6 (X-ray repair cross complementing 6)
- KLHL11 (kelch like family member 11)
- IL6ST (interleukin 6 cytokine family signal transducer)
- ANKEF1 (ankyrin repeat and EF-hand domain containing 1)
- CEP120 (centrosomal protein 120)
- YWHAE (tyrosine 3-monooxygenase/tryptophan 5-monooxygenase activation protein epsilon)
- SMAD5 (SMAD family member 5)
- ZBTB38 (zinc finger and BTB domain containing 38)
- FAM3C (FAM3 metabolism regulating signaling molecule C)
- ERH (ERH mRNA splicing and mitosis factor)

Weak evidence from PAR-CLIP, PMID 24398324 (14):
- CAPZA1 (capping actin protein of muscle Z-line subunit alpha 1)
- CDC50B (cell division cycle 50 P4-ATPase accessory subunit B)
- CDK4 (cyclin dependent kinase 4)
- CELSR3 (cadherin EGF LAG seven-pass G-type receptor 3)
- CLIP1 (CAP-Gly domain containing linker protein 1)
- INHBA (inhibin subunit beta A)
- PTBP2 (polypyrimidine tract binding protein 2)
- SMG1 (SMG1 nonsense mediated mRNA decay associated PI3K related kinase)
- SPPL2A (signal peptide peptidase like 2A)
- SPRYD4 (SPRY domain containing 4)
- SVOP (SV2 related protein)
- TRIM37 (tripartite motif containing 37)
- UBE2D1 (ubiquitin conjugating enzyme E2 D1)
- USP53 (ubiquitin specific peptidase 53)

Weak evidence from PAR-CLIP, PMID 26701625 (6):
PKD1, PTPN1, NACC2, PPP1R18, UHMK1, SDE2

Weak evidence from PAR-CLIP, PMID 27292025 (6):
TPRA1 RDH11 RBMS2 CDKL2 CD47 ZMPSTE24

microRNA: hsa-miR-548ad-5p
